Causal activity model. Organism: Homo sapiens.

1. protein-membrane adaptor activity, enabled by VAPA [PMID 40214667]
   occurs in: cytoplasmic side of endoplasmic reticulum membrane [PMID 40214667]
   part of: retrograde vesicle-mediated transport, Golgi to endoplasmic reticulum [PMID 40214667]
   directly positively regulates (+) step 4 (PITPNB phosphatidylinositol transfer activity) [PMID 40214667]; step 2 (PITPNB phosphatidylcholine transfer activity) [PMID 40214667]

2. phosphatidylcholine transfer activity, enabled by PITPNB [PMID 20332109]
   1,2-diacyl-sn-glycero-3-phosphocholine (located in cytoplasmic side of endoplasmic reticulum membrane) => 1,2-diacyl-sn-glycero-3-phosphocholine (located in Golgi cis cisterna membrane) [PMID 20332109]
   occurs in: cytosol [PMID 40214667]
   part of: retrograde vesicle-mediated transport, Golgi to endoplasmic reticulum [PMID 20332109]
   provides input for step 3 (PLD2 D-type glycerophospholipase activity) [PMID 40214667]

3. D-type glycerophospholipase activity, enabled by PLD2 [PMID 40214667]
   1,2-diacyl-sn-glycero-3-phosphocholine (located in cis-Golgi network membrane) => 1,2-diacyl-sn-glycerol 3-phosphate (located in Golgi cis cisterna membrane) + choline (located in Golgi cis cisterna membrane) [PMID 40214667]
   occurs in: Golgi cis cisterna membrane [PMID 40214667]
   part of: retrograde vesicle-mediated transport, Golgi to endoplasmic reticulum [PMID 40214667]

4. phosphatidylinositol transfer activity, enabled by PITPNB [PMID 20332109]
   1-phosphatidyl-1D-myo-inositol(1-) (located in Golgi cis cisterna membrane) => 1-phosphatidyl-1D-myo-inositol(1-) (located in cytoplasmic side of endoplasmic reticulum membrane) [PMID 20332109]
   occurs in: cytosol [PMID 40214667]
   part of: retrograde vesicle-mediated transport, Golgi to endoplasmic reticulum [PMID 20332109]

Gene products: PITPNB, PLD2, VAPA

Model: Phosphatidylinositol and phosphatidylcholine transfer enabled by PITPNB (Human)